Organism: Methylorubrum extorquens (strain ATCC 14718 / DSM 1338 / JCM 2805 / NCIMB 9133 / AM1) (Methylobacterium extorquens)

Sub-pathway: pyruvate from D-glyceraldehyde 3-phosphate
Step 5 of 5: Pyruvate kinase, gene pyk (MexAM1_META1p2941), UniProt O05118, EC 2.7.1.40
  pyruvate + ATP = phosphoenolpyruvate + ADP + H(+) [RHEA:18157]
  Cofactors: Mg(2+), K(+)

Pathway: glycolysis (carbohydrate degradation) in Methylorubrum extorquens (strain ATCC 14718 / DSM 1338 / JCM 2805 / NCIMB 9133 / AM1) (Methylobacterium extorquens).
